GntR1 regulon
Lactobacillus casei ATCC 334, RegPrecise 3

Biological process: Gluconate utilization
Effector: Gluconate
Regulator family: RpiR
Regulator locus tag: LSEI_0226
Regulog: GntR1 - Lactobacillaceae
Regulator type: Transcription factor
Size: 4 genes in 2 operons
Method: comparative genomics reconstruction; positions are relative to the first gene's start codon

Regulated operons:
- gntR1. Sites: TATGTAAATCGTTTACAAA at -208 (score 5.7); ACCGTAAATTATTTTCACG at -175 (score 4.7). Genes: gntR1 (LSEI_0226): Gluconate utilization transcriptional regulator GntR1, RpiR family.
- gntZ-gntK-gntP. Sites: CGTGAAAATAATTTACGGT at -146 (score 4.7); TTTGTAAACGATTTACATA at -113 (score 5.7). Genes: gntZ (LSEI_0227): 6-phosphogluconate dehydrogenase, decarboxylating (EC 1.1.1.44); gntK (LSEI_0228): Gluconokinase (EC 2.7.1.12); gntP (LSEI_0229): H+/gluconate symporter related permease.
